MED11 (mediator complex subunit 11)
Signalling relations curated in SPIKE. Organism: Homo sapiens.

Interacts with: MED14 (Y2H) [PMID 17145710]; MED10 (Y2H) [PMID 17145710]; CDK19 (Y2H) [PMID 17145710]; MED19 (Y2H) [PMID 17145710]; MED22 (Y2H) [PMID 12584197, 17145710]; MED26 (Y2H) [PMID 17145710]; MED9 (Y2H) [PMID 17145710]; MED29 (Y2H) [PMID 17145710]